PAX2 (paired box 2)
Signalling relations curated in SPIKE. Organism: Homo sapiens.

- Member of: PAX (family)
- Upstream: PAX6 inhibits (-) PAX2 by transcription regulation. In the optic cup [Schwarz 1999, PMID 10354469]
- Upstream: LHX2 activates (+) PAX2 by transcription regulation. In the optic cup [Yun 2009, PMID 19906857]
- Upstream: SIX1 activates (+) PAX2 by transcription regulation [Bricaud 2006, PMID 17035528]
- Upstream: WNT1 activates (+) PAX2 [Jayasena 2008, PMID 18495817]
- Upstream: MAPK8 activates (+) PAX2 by phosphorylation [Cai 2002, PMID 11700324]
- Downstream: PAX2 activates (+) MITF by transcription regulation [Baumer 2003, PMID 12756174]
- Downstream: PAX2 inhibits (-) PAX6 by transcription regulation. In the optic cup [Schwarz 1999, PMID 10354469]
- Interacts with: EYA1 [PMID 16916509]; ID2 [PMID 11134340]; MAPK8 [PMID 11700324]